A mathematical model

28. Rsu-1 interacts with Pinch1: LIMS1 [cytosol] [cytosol] + RSU1 [cytosol] [cytosol] => Rsu-1:Pinch1 complex [cytosol] [cytosol]
   Reactome R-HSA-430311, PMID 18436335, PMID 15596544
   The Ras suppressor, Rsu-1, interacts with the LIM 5 domain of PINCH1 (but not PINCH2) and may inhibit cell migration by stabilizing the Pinch-ILK-parvin adhesion complex (Dougherty et al., 2008; Kadrmas et al., 2004).
29. Cis-Heterodimerization of nephrin and KIRREL: NPHS1 dimer [plasma membrane] [plasma membrane] + KIRREL [plasma membrane] [plasma membrane] => NPHS1 dimer:KIRREL [plasma membrane] [plasma membrane]
   Reactome R-HSA-373714, PMID 12660326, PMID 12865409, PMID 17923684, PMID 20233749
   Nephrin (NPHS1) forms heterodimers with KIRREL (NEPH1) molecules in a cis-configuration within the slit diaphram (SD). This heterologous protein protein interaction seems to be an important factor in maintaining the normal permeability characteristics of the slit diaphragm by relaying signals from the extracellular side into the podocyte. NPHS1:KIRREL heterodimer formation is highly conserved from C.elegans to human and serves different functions in different species and different tissues.
30. Interaction of Nectins with Afadin: MLLT4-2 [cytosol] [cytosol] + Nectin [plasma membrane] [plasma membrane] => Nectin:afadin [plasma membrane] [plasma membrane]
   Reactome R-HSA-419003, PMID 10225955, PMID 12456712, PMID 18648374
   Nectins are immunoglobulin-like cell adhesion molecules comprising a family of four members, nectin 1 - 4 (Takai and Nakanishi, 2003). In contrast to classical cadherins which interact only homophilically, nectins undergo trans-homophilic and trans-heterophilic interactions with nectins and nectin-like molecules (Takai et al., 2008b). Nectins cooperate with cadherins in regulating the formation of adherens junctions (AJs) and the strength of cell-cell adhesion. Nectins are linked to the underlying actin cytoskeleton through their interaction with the actin-binding protein Afadin (Takai et al., 2008a). Nectin-based cell–cell adhesions contribute to formation of many types of cell-cell junctions including AJs, tight junctions, and synaptic junctions.
31. Cis-homodimerization of nectins: 2 Nectin [plasma membrane] [plasma membrane] => Nectin cis-homodimer [plasma membrane] [plasma membrane]
   Reactome R-HSA-433711, PMID 9845526, PMID 17942295
   The Nectin family of Ca2+-independent cell adhesion molecules (CAMs) is comprised of four members, nectin-1, nectin-2, nectin-3, and nectin-4 (reviewed in Sakisaka et al., 2007). Each nectin first forms homophilic cis-dimers and then forms homophilic or heterophilic trans-dimers involved in cell–cell adhesion. Heterophilic trans-interactions are stronger than homophilic trans-interactions.
32. Necl-1:Nectin-1 trans heterodimer interaction: PVRL1 [plasma membrane] [plasma membrane] + CADM3 [plasma membrane] [plasma membrane] => Necl-1:Nectin-1 trans heterodimer [cell junction] [cell junction]
   Reactome R-HSA-420582, PMID 11544254, PMID 15741237
   Necl-1 displays Ca2+-independent heterophilic cell-cell adhesion activity with Nectin-1 (Kakunaga et al., 2005).
33. Connection of adjacent cells through calcium-dependent trans-dimerization of cadherin: 2 Classic Cadherin [plasma membrane] [plasma membrane] + 2 Ca2+ [plasma membrane] [plasma membrane] => Cadherin trans-homodimer [cell junction] [cell junction]
   Reactome R-HSA-419001, PMID 9219219, PMID 17539752, PMID 16025097, PMID 17158740
   Cadherins are the major cell adhesion molecules at adherens junctions (AJs). Classical cadherins are Ca2+-dependent, homophilic adhesion molecules that link adjacent cells (Gumbiner, 2005; Halbleib and Nelson, 2006; Pokutta and Weis, 2007). The extracellular domain of classical cadherins consists of five cadherin-type repeats (called "extracellular cadherin" (EC) -domains). In the presence of Ca2+, the monomers form parallel cis-dimers resulting in a rod-like structure (Gumbiner, 2005). The cis-dimers undergo trans homophilic interactions to mediate homotypic cell-cell interactions. The cytoplasmic tails of classical cadherins interact with different proteins (primarily catenins) to regulate cell surface expression levels, linkage to the actin cytoskeleton, and cell signaling. Non-classica
34. Interaction of cadherin with Beta/gamma catenin, alpha catenin and p120 catenin: CTNNA1 [plasma membrane] [plasma membrane] + Classic Cadherin [plasma membrane] [plasma membrane] + Beta-catenin/gamma catenin [plasma membrane] [plasma membrane] + CTNND1 [plasma membrane] [plasma membrane] => Cadherin:Catenin complex [plasma membrane] [plasma membrane]
   Reactome R-HSA-419002, PMID 7806582, PMID 17005550, PMID 16025097, PMID 16325583, PMID 18093941, PMID 17158740
   The cytoplasmic tails of classical cadherins form a multiprotein complex with alpha-catenin, beta/gamma-catenins and p120 catenin (p120ctn) (Gumbiner, 2005). Beta-catenin and p120ctn directly interact with the cadherin molecule through highly conserved regions in the membrane-distal and membrane-proximal domains, respectively, of the cadherin. The interactions with beta-catenin and p120ctn regulate cadherin localization at cell-cell contacts as well as its adhesive activity (Halbleib and Nelson, 2006). The association of beta-catenin and alpha-catenin probably serves to link the cadherin-catenin complex to the F-actin cytoskeleton through the protein ELPIN (Abe and Takeichi, 2008). Independently of its association with the cadherin-catenin complex, alpha-catenin also regulates the bundling
35. Nephrin binds CD2AP: p-Y1158,Y1176,Y1193,Y1217-NPHS1:KIRREL:FYN [plasma membrane] [plasma membrane] + CD2AP [cytosol] [cytosol] => CD2AP:p-Nephrin:Fyn:NEPH1 [plasma membrane] [plasma membrane]
   Reactome R-HSA-373727, PMID 10997929
   CD2-associated protein (CD2AP) is an adapter molecule of the immunoglobulin superfamily that was first identified as an SH3-containing protein that binds to the cytoplasmic domain of CD2. In the glomerulus, CD2AP is located in the cytoplasm beneath the slit-diaphragm, where it binds to the cytoplasmic domain of nephrin. CD2AP acts as a linker protein and may be involved in connecting nephrin to the actin cytoskeleton in podocytes, although direct evidence of this is still lacking. Interaction with CD2AP might be important in the steady-state situation. In addition CD2AP can facilitate nephrin-induced PI3K-AKT signaling, a pathway that has been shown to be important for nephrin-mediated actin reorganization in podocytes and protection of podocytes from apoptosis.
36. SIRP alpha binds CD47: SIRPA [plasma membrane] [plasma membrane] + CD47 [plasma membrane] [plasma membrane] => SIRPA:CD47 [plasma membrane] [plasma membrane]
   Reactome R-HSA-391158, PMID 17070842, PMID 10572074, PMID 17369261, PMID 19628875, PMID 18657508
   CD47 is an extracellular ligand for SIRP alpha. SIRP alpha directly binds to the loops of the Ig variable like domain of CD47 in an end-to-end fashion. The SIRP alpha/CD47 interaction is unusual in that it can lead to bidirectional signaling through SIRP alpha and CD47. The major function of this interaction is prevention of phagocytosis of RBC and platelets by macrophages.
37. Crumbs forms a ternary complex with Pals1 and PATJ at tight junctions: CRB3 [plasma membrane] [plasma membrane] + PATJ [plasma membrane] [plasma membrane] + MPP5 [plasma membrane] [plasma membrane] => CRB3:PALS1:PATJ complex [plasma membrane] [plasma membrane]
   inhibitor: MMP5:E pentamer [endoplasmic reticulum-Golgi intermediate compartment membrane] [endoplasmic reticulum-Golgi intermediate compartment membrane]
   Reactome R-HSA-420661, PMID 11964389, PMID 16129888, PMID 32822073, PMID 20861307, PMID 12771187, PMID 34117354
   The CRB3:PALS1:PATJ complex is the second major cell polarity protein complex at tight junctions (TJs) (Shin et al., 2006). The integral membrane protein CRB3 localizes to the apical domain of epithelial cells and is concentrated at TJs. CRB3 directly associates with PALS1(MPP5) which interacts with PATJ, a protein consisting of 10 PDZ domains. The interaction with CRB3 might recruit the MPP5:PATJ complex to TJs (Lemmers et al., 2002; Roh et al., 2003). Although its precise functions of the individual components have not been established, the complex is required for TJ formation, in part through the stabilization of apical and lateral components of tight junctions (Michel et al., 2005; Shin et al., 2005).Severe acute respiratory syndrome coronavirus type 1 )SARS-CoV-1) envelope (E) protein
38. Interaction of Afadin with F-actin: MLLT4-2 [cytosol] [cytosol] + F-actin [cytosol] [cytosol] => Afadin:F-actin [cytosol] [cytosol]
   Reactome R-HSA-433725, PMID 9334353
   Afadin serves as a linker of the actin cytoskeleton to the plasma membrane at cell-to-cell Adherens Junctions (Mandai et al., 1997).
39. p-4Y-SIRPA:CD47 binds PTPN6,PTPN11: PTPN6,PTPN11 [cytosol] [cytosol] + p-Y429,Y453,Y470,Y496-SIRPA:CD47 [plasma membrane] [plasma membrane] => p-Y429,Y453,Y470,Y496-SIRPA:PTPN6,PTPN11 [plasma membrane] [plasma membrane]
   Reactome R-HSA-391150, PMID 17584740, PMID 19144521
   SIRP alpha functions as a docking protein. The tyrosine-phosphorylated residues of SIRP alpha trigger the binding and activation of tyrosine phosphatases SHP-1 and SHP-2. All four phosphotyrosines of SIRP alpha may serve as substrates for SHP-1 and SHP-2. SIRP alpha binds mostly to SHP-1 in hematopoietic cells and with SHP-2 in non-hematopoietic cells. These phosphatases mediate the specific functions of SIRP alpha.
40. SDK2 homophillic interaction: 2 SDK2 [plasma membrane] [plasma membrane] => Trans-homophilic SDK2 dimer [plasma membrane] [plasma membrane]
   Reactome R-HSA-373741, PMID 12230981, PMID 17307840, PMID 26287463
   SDK1 and SDK2 are homophilic adhesion molecules. Cells expressing them exhibit a strong preference to interact exclusively with cells expressing the same sidekick form. The N-terminal four Ig domains are arranged in a horseshoe conformation and mediate homophilic adhesion, with Ig1-2 conferring the majority of binding affinity and differential specificity.
41. Nephrin dimer:KIRREL binds FYN: NPHS1 dimer:KIRREL [plasma membrane] [plasma membrane] + FYN [cytosol] [cytosol] => NPHS1 dimer:KIRREL:FYN [plasma membrane] [plasma membrane]
   Reactome R-HSA-8981534, PMID 12668668
   Nephrin (NPHS1) is tyrosine phosphorylated by the Src family tyrosine kinase FYN in developing and injured podocytes. Phosphorylation of three tyrosines (1176, 1193 and 1217) results in the formation of a preferred binding motif (YDXV) for the SH2 domain of the adaptor protein NCK, which links Nephrin to the cytoskeleton. Phosphorylation of NPHS1 tyrosine 1158 results in a binding motif for the p85 regulatory subunit of PI3K.
42. p85 associates with both p-Nephrin and CD2AP: CD2AP:p-Nephrin:Fyn:NEPH1 [plasma membrane] [plasma membrane] + PI3K [cytosol] [cytosol] => PI3K:CD2AP:p-Nephrin:Fyn:NEPH1 [plasma membrane] [plasma membrane]
   Reactome R-HSA-451758
   The regulatory p85 subunit of PI3K recognizes and binds to both phosphorylated nephrin and its binding partner, CD2AP. By mutation analysis, nephrin Y1158 was shown to be necessary for the interaction. This interaction allows the catalytic subunit p110 to act on phospholipids of the inner leaflet of the cell membrane. This leads to downstream phosphorylation and inactivation of the apoptotic factor Bad via the serine-threonine kinase AKT.
43. Formation of the PINCH-ILK-parvin complex: alpha/beta parvin [cytosol] [cytosol] + PINCH [cytosol] [cytosol] + ILK [cytosol] [cytosol] => PINCH-ILK-parvin complex [cytosol] [cytosol]
   Reactome R-HSA-446391, PMID 11331308, PMID 12651156, PMID 14551191, PMID 11078733, PMID 10574708, PMID 12432066
   The PINCH-ILK-parvin complex (Tu et al., 2001; Zhang et al., 2002; Li et al., 1999) localizes to focal adhesions and plays a critical role in the regulation of cell adhesion, cell shape modulation, motility and ECM deposition (Velyvis et al., 2001; Braun et al, 2003). ILK binds PINCH through its N-terminal domain and binds PARVA or PARVB through its C-terminal domain, resulting in formation of the ternary PINCH-ILK-parvin complex (Tu et al., 2001). These complexes form before they are localized to integrin-rich adhesion sites (Zhang et al., 2002). Formation of the ILK-PINCH-parvin complexes stabilizes these proteins by protecting them from degradation by the proteasome (Fukuda et al., 2003).
44. Nectin-1:Nectin-4 trans heterodimer formation: Nectin-4 cis homodimer [plasma membrane] [plasma membrane] + Nectin-1 cis homodimer [plasma membrane] [plasma membrane] => Nectin-1:Nectin-4 trans heterodimer [cell junction] [cell junction]
   Reactome R-HSA-420598, PMID 11544254
   Nectin-1 and Nectin-4 interact forming a trans heterodimer.
45. PVR:PVRL3 trans heterodimer interaction: PVR [plasma membrane] [plasma membrane] + PVRL3 [plasma membrane] [plasma membrane] => PRV:PVRL3 trans heterodimer [cell junction] [cell junction]
   Reactome R-HSA-420593, PMID 12759359
   Necl-5/PVR and Nectin-3/PVRL3 interact forming a trans heterodimer.
46. Heterodimerization of nephrin and KIRREL2, KIRREL3: KIRREL2, KIRREL3 [plasma membrane] [plasma membrane] + NPHS1 dimer [plasma membrane] [plasma membrane] => NPHS1 dimer:KIRREL2,KIRREL3 [plasma membrane] [plasma membrane]
   Reactome R-HSA-451757, PMID 15843475, PMID 20233749
   NEPH2 and NEPH3 specifically interact with the extracellular domains of nephrin in the slit diaphragm of podocytes and potentially other tissues as well (eg. brain). The functional significance of these interactions is unknown.
47. Association of  PARVA with TESK1: TESK1 [cytosol] [cytosol] + PARVA [cytosol] [cytosol] => PARVA:TESK1 [cytosol] [cytosol]
   Reactome R-HSA-446372, PMID 15817463, PMID 15584898, PMID 12027893, PMID 11555644
   The association of PARVA with TESK1 appears to suppress cell spreading (Lalonde et al. 2005). TESK1 can phosphorylate cofilin and promote F-actin polymerization and cell spreading (Tsumura et al., 2005 ; Toshima et al., 2001; Leeksma et al., 2002). PARVA associates with testicular protein kinase 1 (TESK1) and inhibits its activity (Lalonde et al. 2005).
48. BP180 interacts intracellularly with plectin and integrin beta4: COL17A1(1-1497) [plasma membrane] [plasma membrane] + Integrin alpha 6:beta 4:Plectin complex [plasma membrane] [plasma membrane] => Integrin alpha6:beta4:Plectin:BP180 complex [plasma membrane] [plasma membrane]
   Reactome R-HSA-432952, PMID 12482924
   BP180 interacts with Plectin following the association of Plectin with Integrin b4 (b4) (Koster et al., 2003). It is not clear whether the binding of BP180 to Plectin and b4 occurs sequentially or at the same time as the interaction between BP180 and Laminin?332.
49. Transhomodimerization of Nectin-like (Necl) proteins: 2 Necl-1/Necl-2/Necl-3 homodimer [plasma membrane] [plasma membrane] => Necl-1/Necl-2/Necl-3 trans homodimer [cell junction] [cell junction]
   Reactome R-HSA-420592, PMID 17967169, PMID 12050160, PMID 16467305, PMID 15363801, PMID 18648374, PMID 17942295
   The nectin-like (Necl) family comprises five members, called Necl-1 to -5. Necl have an overall organization like that of nectins with three Ig-like domains, a transmembrane region and a cytoplasmic domain. Necls have a greater variety of functions than nectins and are ubiquitously expressed. In contrast to nectins, Necls do not interact with afadin. Transhomodimerization has been described for Necl-1, -2 and -3 but not for Necl-4 and -5. (Sakisaka et al., 2007; Sakisaka and Takai, 2004; Takai et al., 2008).
50. SIRPA binds SFTPA oligomer, SFTPD oligomer: SFTPA oligomer, SFTPD oligomer [extracellular region] [extracellular region] + SIRPA [plasma membrane] [plasma membrane] => SIRPA:SFTPA oligomer, SFTPD oligomer [plasma membrane] [plasma membrane]
   Reactome R-HSA-391155, PMID 14531999, PMID 16213021
   Pulmonary surfactant-associated proteins A1, A2 and D (SFTPA1, SFTPA2 and SFTPD) are soluble multivalent ligands shown to bind SIRP alpha (SIRPA) on resident alveolar cells and macrophages via their lectin domain (globular head). SFTPA and SFTPD bind to the same region of SIRPA as CD47, blocking subsequent binding of CD47.
51. Transhomodimerization of Nectins: 2 Nectin cis-homodimer [plasma membrane] [plasma membrane] => Nectin trans homodimer [cell junction] [cell junction]
   Reactome R-HSA-419011, PMID 9845526, PMID 10225955, PMID 18593353, PMID 17942295
   Nectins are Ca(2+)-independent cell adhesion molecules which interact homophilically and heterophilically in trans to form cell-cell adhesions (reviewed in (Sakisaka et al., 2007; Takai et al., 2008). Each nectin first forms homo-cis-dimers and then homo- or hetero-trans-dimers through the extracellular region, causing cell–cell adhesion. The Nectin protein family is made up of four members, nectin-1, -2, -3, and -4, all of which have an extracellular region with three Ig-like loops, a single transmembrane region, and a cytoplasmic tail region.
52. CD151 interacts with BP180 and the integrin alpha 6 subunit: BP230:BP180:Plectin:integrin alpha 6 beta 4:Laminin 332 [plasma membrane] [plasma membrane] + CD151 [cytosol] [cytosol] => CD151:BP230:BP180:Plectin:Integrin alpha 6 beta 4: Laminin [plasma membrane] [plasma membrane]
   Reactome R-HSA-446083, PMID 10811835
   CD151 interacts with the extracellular domain of the integrin alpha 6 subunit. CD151 is thought to play a role in the formation and stability of hemidesmosomes by providing a framework for the spatial organization of the hemidesmosomal components (Sterk et al., 2000).
53. Recruitment of PAR-3:PAR-6:aPKC complex to tight junctions: F11R [plasma membrane] [plasma membrane] + Par3:Par6:aPKC complex [cytosol] [cytosol] => JAM-A:PAR-aPKC complex [plasma membrane] [plasma membrane]
   Reactome R-HSA-419981, PMID 11447115, PMID 12953056, PMID 16525119, PMID 14657270, PMID 12545177, PMID 18508678
   PAR-3 exists in a ternary complex with aPKC and PAR-6 to form the PAR-aPKC complex (Macara, 2004; Suzuki and Ohno, 2006). This complex is critically involved in the development of Tight Junctions (TJs) from primordial spot-like Adherens Junctions (AJs) (Suzuki et al., 2002). PAR-3 directly interacts with Junctional Adhesion Molecules (JAM)-A, -B, and -C (Ebnet et al., 2001; Ebnet et al., 2004).The interaction with JAM-A might anchor the PAR-aPKC complex to TJs but might also be necessary to recruit the PAR-aPKC complex to primordial spot-like AJs where it becomes activated in response to cell-cell adhesion (reviewed in (Ebnet et al., 2008). The PAR-aPKC complex might also be physically linked to the second polarity protein complex at TJs, the CRB3-Pals1-PATJ complex through a direct intera
54. p-4Y-SIRPA:CD47 binds PTK2B: PTK2B [cytosol] [cytosol] + p-Y429,Y453,Y470,Y496-SIRPA:CD47 [plasma membrane] [plasma membrane] => p-Y428,Y452,Y469,Y495-SIRPA:CD47:PTK2B [plasma membrane] [plasma membrane]
   Reactome R-HSA-391152, PMID 10469599, PMID 12023008
   Protein-tyrosine kinase 2-beta (PTK2B, PYK2, FADK2), a cytosolic tyrosine kinase related to FAK, has been shown to complex with SIRP alpha.
55. ILK interacts with beta-1 integrin: ITGB1 [plasma membrane] [plasma membrane] + ILK [cytosol] [cytosol] => ILK:Integrin beta-1 [plasma membrane] [plasma membrane]
   Reactome R-HSA-432897, PMID 8538749
   ILK interacts with the cytoplasmic domain of beta1-integrin (Hannigan et al., 1996).
56. SDK1 homophillic interaction: 2 SDK1(?-2213) [plasma membrane] [plasma membrane] => Trans-homophilic SDK1 dimer [plasma membrane] [plasma membrane]
   Reactome R-HSA-373745, PMID 12230981, PMID 17307840, PMID 26287463
   SDK1 and SDK2 are homophilic adhesion molecules. Cells expressing them exhibit a strong preference to interact exclusively with cells expressing the same sidekick form. The N-terminal four Ig domains are arranged in a horseshoe conformation and mediate homophilic adhesion, with Ig1-2 conferring the majority of binding affinity and differential specificity.
57. Nephrin binds CASK: NPHS1 dimer:KIRREL [plasma membrane] [plasma membrane] + CASK [cytosol] [cytosol] => Nephrin dimer:CASK [plasma membrane] [plasma membrane]
   Reactome R-HSA-373722, PMID 15331416
   CASK is a scaffolding protein that participates in maintenance of polarized epithelial cell architecture by linking membrane proteins and signaling molecules to the actin cytoskeleton. CASK is identified as one of the binding partners of nephrin and this interaction likely plays an important role in establishing the structural integrity and functional properties of the glomerular slit diaphragm.
58. Necl-1:Necl-2 trans heterodimer interaction: CADM1 [plasma membrane] [plasma membrane] + CADM3 [plasma membrane] [plasma membrane] => Necl-1:Necl-2 trans heterodimer [cell junction] [cell junction]
   Reactome R-HSA-420586, PMID 15741237
   Necl-1 displays Ca2+-independent heterophilic cell-cell adhesion activity with Necl-2 (Kakunaga et al., 2005).
59. MigFilin associates with Filamin and F-actin: F-actin [cytosol] [cytosol] + FBLIM1 [cytosol] [cytosol] + Filamin [cytosol] [cytosol] => Migfilin:Filamin A:F-actin [cytosol] [cytosol]
   Reactome R-HSA-430347, PMID 12679033
   Migfilin associates with actin filaments as a result of its interaction with filamin (Tu et al., 2003). Migfilin associates with actin filaments and loss of migfilin decreases the level of F-actin suggesting that, in addition to providing an anchoring site for actin filaments at cell-ECM adhesions, migfilin also functions in the regulation of filamin-mediated cross-linking and stabilization of actin filaments (Tu et al., 2003).
60. SIRP beta binds TYROBP: SIRPB1 [plasma membrane] [plasma membrane] + TYROBP [plasma membrane] [plasma membrane] => SIRPB1:TYROBP [plasma membrane] [plasma membrane]
   Reactome R-HSA-210274, PMID 10604985, PMID 10940905, PMID 16691243
   SIRP beta (SIRPB, CD172b) is expressed mainly on myeloid cells and has a very short cytoplasmic region of only six amino acids, lacking the signaling motifs required for association with phosphatases that are found in SIRPA. Instead, SIRPB associates with a dimeric protein TYROBP (DAP12) to transmit activating signals via its ITAM motif. A positively charged amino acid in the transmembrane domain of TYROBP associates with a basic amino acid in the transmembrane region of SIRPB.

This is Cell-Cell communication (SBML model, repository bioc/tidysbml).

Publication: PMID 16691243, PMID 20554646, PMID 17766183, PMID 18837673, PMID 1616050, PMID 12598678
Annotated as: Reactome R-HSA-1500931

Cell-to-Cell communication is crucial for multicellular organisms because it allows organisms to coordinate the activity of their cells. Some cell-to-cell communication requires direct cell-cell contacts mediated by receptors on their cell surfaces. Members of the immunoglobulin superfamily (IgSF) proteins are some of the cell surface receptors involved in cell-cell recognition, communication and many aspects of the axon guidance and synapse formation-the crucial processes during embryonal development (Rougon and Hobert 2003).Processes annotated here as aspects of cell junction organization mediate the formation and maintenance of adherens junctions, tight junctions, and gap junctions, as well as aspects of cellular interactions with extracellular matrix and hemidesmosome assembly. Nephrin protein family interactions are central to the formation of the slit diaphragm, a modified adherens junction. Interactions among members of the signal regulatory protein family are important for the regulation of migration and phagocytosis by myeloid cells. (part 4 of 4)